Reaction: choloyl-CoA + taurine = taurocholate + H(+) + CoA
Mass and charge balanced.
Compounds:
- choloyl-CoA (MNXM1104082; chebi:57373), C45H70N7O20P3S, charge -4, SMILES C[C@H](CCC(=O)SCCNC(=O)CCNC(=O)[C@H](O)C(C)(C)COP(=O)([O-])OP(=O)([O-])OC[C@H]1O[C@@H](N2C=NC3=C2N=CN=C3N)[C@H](O)[C@@H]1OP(=O)([O-])[O-])[C@H]1CC[C@H]2[C@@H]3[C@H](O)C[C@@H]4C[C@H](O)CC[C@]4(C)[C@H]3C[C@H](O)[C@]12C
- taurine (MNXM282; chebi:507393), C2H7NO3S, charge 0, SMILES [NH3+]CCS(=O)(=O)[O-]
- taurocholate (MNXM1104296; chebi:36257), C26H44NO7S, charge -1, SMILES C[C@H](CCC(=O)NCCS(=O)(=O)[O-])[C@H]1CC[C@H]2[C@@H]3[C@H](O)C[C@@H]4C[C@H](O)CC[C@]4(C)[C@H]3C[C@H](O)[C@]12C
- H(+) (MNXM1; mnx:PROTON), H, charge 1, SMILES [H+]
- CoA (MNXM727276; chebi:57287), C21H32N7O16P3S, charge -4, SMILES CC(C)(COP(=O)([O-])OP(=O)([O-])OC[C@H]1O[C@@H](N2C=NC3=C2N=CN=C3N)[C@H](O)[C@@H]1OP(=O)([O-])[O-])[C@@H](O)C(=O)NCCC(=O)NCCS

The same reaction in each source database:
- BiGG: Coenzyme A + Taurocholic acid C26H45NO7S = Choloyl-CoA(4-) + Taurine C2H7NO3S
- BiGG: Coenzyme A + Taurocholic acid C26H45NO7S = Taurine C2H7NO3S + Choloyl-CoA(4-)
- KEGG: Choloyl-CoA + Taurine <=> CoA + Taurocholate
- MetaCyc: choloyl-CoA + taurine => H+ + taurocholate + coenzyme A
- Rhea: choloyl-CoA + taurine = taurocholate + CoA + H(+)
- SABIO-RK: Taurine + Choloyl-CoA = Coenzyme A + Taurocholate
- ModelSEED: Taurine + Choloyl-CoA = CoA + H+ + Taurocholate
- VMH: choloyl-CoA(4-) + Taurine => Coenzyme A + taurocholate
- VMH: Taurine + choloyl-CoA(4-) => Coenzyme A + taurocholate

Names: Bile acid Coenzyme A: amino acid N-acyltransferase; Choloyl-CoA:glycine N-choloyltransferase Bile acid biosynthesis / Taurine and hypotaurine metabolism; choloyl-CoA:glycine N-choloyltransferase; Choloyl-CoA:glycine N-choloyltransferase; R03720; RXN-9800.x; bile acid-CoA:amino acid N-acyltransferase
EC numbers: 2.3.1.65 (bile acid-CoA:amino acid N-acyltransferase)
Source identifiers: BiGG BAAT2x, BiGG r0630, KEGG R03720, MetaCyc RXN-9800, Rhea 47100, SABIO-RK 3481, ModelSEED rxn02640, ModelSEED rxn25846, VMH BAAT2x, VMH r0630
MetaNetX MNXR148315
